Protein: CREB1 (cAMP responsive element binding protein 1)
Species: Homo sapiens
Database: PhosphoSitePlus regulatory sites
Protein type: DNA-binding; Transcription factor
UniProt: P16220

Modified sites with a known effect (16):
- S94 phosphorylation: QISTIAEsEDSQESV | function: molecular association, regulation; phosphorylation | protein binding: CBP (induced) | note: mutation to alanine decreases S121 phosphorylation in cells treated with ionizing radiation | PMID 17209043
- S97 phosphorylation: TIAESEDsQESVDSV | function: molecular association, regulation; activity, inhibited; phosphorylation | process: transcription, inhibited | protein binding: CBP (induced) | PMID 15073328; 17209043
- T100 phosphorylation: LKRLFSGtQISTIAE | function: activity, inhibited; phosphorylation | process: transcription, inhibited | PMID 15073328; 17209043
- S100 phosphorylation: ESEDSQEsVDSVTDS | domain pKID | function: molecular association, regulation; phosphorylation | protein binding: CBP (induced) | note: mutation to alanine decreases S121 phosphorylation in cells treated with ionizing radiation | PMID 17209043
- S103 phosphorylation: DSQESVDsVTDSQKR | domain pKID | function: phosphorylation | note: mutation to alanine decreases S121 phosphorylation in cells treated with ionizing radiation | PMID 17209043
- S107 phosphorylation: SVDSVTDsQKRREIL | domain pKID | function: molecular association, regulation; activity, inhibited | process: transcription, inhibited | protein binding: CBP (disrupted) | PMID 15073328; 17209043
- S115 phosphorylation: QKRREILsRRPSYRK | domain pKID | function: molecular association, regulation | process: cell growth, induced; transcription, induced | protein binding: MEIS1 (induced) | PMID 20541704
- S119 phosphorylation: EILSRRPsYRKILND | domain pKID | function: activity, induced; protein degradation; molecular association, regulation; intracellular localization; phosphorylation | process: cell cycle regulation; carcinogenesis, induced; cell motility, induced; signaling pathway regulation; cell differentiation, altered; cell growth, induced; cell motility, altered; transcription, inhibited; cell differentiation, inhibited; carcinogenesis, inhibited; cell growth, inhibited; transcription, induced; transcription, altered; neural plasticity; DNA repair, induced; cell differentiation, induced; apoptosis, inhibited; translation, inhibited | protein binding: Myb (induced); Nur77 (induced); CBP (induced); MEIS1 (induced); p300 (induced); RGS13 (induced); TORC2 (effect not reported); SOX9 (induced) | other binding: DNA (induced) | PMID 10558990; 12196545; 12660819; 14536081; 15033181; 15073328; 15073527; 15319449; 15454081; 15753290; 16301994; 16684769; 17389598; 17426037; 17429437; 18070920; 18775326; 19113914; 19651774; 20089855; 20541704; 20573984; 21422248; 23461423; 25404345; 27095572; 27191986; 29989005; 32582541; 33324330; 33846571; 34342229; 34411141; 34437633; 35378127; 35615594; 35901086; 36272644; 36459375; 36646789; 36773293; 37552603; 38128530; 7876182; 8552098; 8887554
- Y120 phosphorylation: ILSRRPSyRKILNDL | domain pKID | function: activity, induced; molecular association, regulation | protein binding: CBP (induced) | PMID 38128530
- K122 acetylation: SRRPSYRkILNDLSS | domain pKID | function: molecular association, regulation | process: transcription, induced | protein binding: p300 (induced); CBP (induced) | PMID 25404345
- S128 phosphorylation: RKILNDLsSDAPGVP | domain pKID | function: intracellular localization | PMID 33324330
- S133 phosphorylation: EILSRRPsYRKILND | domain pKID | function: activity, induced | process: carcinogenesis, induced; cell motility, induced; cell growth, induced; transcription, induced | PMID 32267915; 32864007
- S256 phosphorylation: APGVVMAsSPALPTQ | function: molecular association, regulation | process: cell cycle regulation; transcription, inhibited | other binding: DNA (disrupted) | note: promotes dissociation from chromatin | PMID 23814058
- S257 phosphorylation: PGVVMASsPALPTQP | function: molecular association, regulation | process: cell cycle regulation; transcription, induced; transcription, inhibited | protein binding: CBP (induced) | other binding: DNA (disrupted) | PMID 20573984; 23814058; 37098980
- K271 sumoylation: PAEEAARkREVRLMK | domain bZIP_1 | function: protein stabilization | process: transcription, induced | PMID 12552083
- K290 sumoylation: ARECRRKkKEYVKCL | domain bZIP_1 | function: protein stabilization; intracellular localization | process: transcription, induced | PMID 12552083
